Type: protein
Organism: Homo sapiens

Targets:
- [this protein] up-regulates the activity of SOX10 by binding. PMID 16214168
- [this protein] down-regulates the activity of SOX10 by binding. PMID 16214168

Regulator: NMI
Identifier: Q13287
Protein name: N-myc-interactor